MIR24-1: innate immunity interactions
Curated in InnateDB. Organism: Homo sapiens.

- ACVR1B interacts with MIR24-1 (transcriptional regulation; MIR24-1 rna, ACVR1B rna). enzymatic study, kidney cell line, PMID 17906079